Pheromone response pathway.(A) The wild-type pheromone signaling pathway
Positive feedback loops as a flexible biological module. Nicholas T. Ingolia, et al. Curr Biol. ;17(8):668-677. PMC1914375, F1

Pheromone response pathway.(A) The wild-type pheromone signaling pathway. The inactive pathway is shown on the left, with the intact heterotrimeric G protein complex (Gpa1p, Ste4p, and Ste18p and the inactive MAPK cascade (Ste11p, Ste7p, and Fus3p, and the Ste5p scaffold). This leaves the transcription factor (Ste12p) unphosphorylated, leading to low transcription from PFUS1. On the right is the active pathway, in which pheromone binding (blue circle) to the transmembrane receptor drives dissociation of the heterotrimeric G protein. Free Ste4p associates with the Ste20p kinase and the Ste5p scaffold to initiate the phosphorylation cascade resulting in Fus3p activation. Active Fus3p phosphorylates Ste12p, which in turn activates transcription from PFUS1. (B) A schematic of the bistable pheromone response with positive feedback. A dominant active protein (the black square) is induced by pheromone treatment and, once expressed, maintains the activity of the MAPK cascade even after pheromone removal. Addition of Shokat’s Inhibitor (SI, red octagon) blocks the pheromone response downstream of the positive feedback, breaking the feedback loop and resetting the cell to its uninduced state. Note that either the inactive (top) or active (bottom) state can persist in untreated cells, depending on their history.
